TOR signaling pathway

Organism: Drosophila melanogaster
Source: Reactome R-DME-110523

Part of: Insulin receptor mediated signaling

The target of rapamycin (TOR) proteins are large protein kinases, evolutionarily conserved from yeast to humans. Under optimal nutritional conditions, TOR propagates the insulin-like signal to downstream effectors of cell growth such as D4EBP and DS6K. When nutrients are deficient, TOR transmits no signal and insulin signaling is inhibited.

Steps, following the curated links (steps without a link are placed after those that make their inputs):

Step 1. DTSC1 AND DTSC2 form a complex
Tuberous sclerosis is a human disease caused by mutated TSC1 or TSC2 tumor repressor genes. The Drosophila equivalents form a complex and are negative regulators of TOR signaling.
Reaction: TSC1 + GIG => DTSC1:DTSC2 complex
Takes place in: cytosol
Where:
  DTSC1:DTSC2 complex = complex of TSC1, GIG
PMID: 11390358, 11348591, 11348592
Next: step 9, step 2

Step 2. DRheb is inhibited by the TSC1/2 complex
The DTSC1/2 complex antagonizes the amino-acid-TOR signaling pathway. DTSC1/2 complex has a GTPase-activating protein domain (GAP). DRheb (a small GTPase called Ras homologue enriched in brain) is a target for DTSC2 GAP activity. As DRheb is a downstream effector from DTSC1/2, its inhibition by DTSC1/2 results in growth inhibition.
Reaction: DRheb-GTP complex [plasma membrane] => DRheb-GDP complex [plasma membrane] + Pi [cytosol]
Enzyme or catalyst: DTSC1:DTSC2 complex [cytosol], GTPase activator activity
Where:
  DRheb-GTP complex = complex of GTP, RHEB(1-179)
  DRheb-GDP complex = complex of RHEB(1-179), GDP
PMID: 12771962
Next: step 3

Step 3. GEF binds to the inactive DRheb
The interaction of DRheb with its guanine nucleotide exchange factor (GEF) has not been studied experimentally, but is inferred here by analogy to the very well-studied interaction of Ran GTPase with RCC1 (Azuma et al. 1999; Renault et al. 2001). GEF binds reversibly to the DRheb-GDP complex, forming a GEF:GTPase:GDP complex. Complex formation induces a change in the shape of the GTPase, substantially reducing its affinity for bound guanine nucleotide.
Reaction: GEF (PDZ-GEF) [cytosol] + DRheb-GDP complex [plasma membrane] => GEF:DRheb-GDP complex [plasma membrane]
Where:
  GEF:DRheb-GDP complex = complex of GEF (PDZ-GEF), RHEB(1-179), GDP
PMID: 11336674, 10369786
Next: step 4

Step 4. GDP is exchanged for GTP on DRheb
The GEF:DRheb-GDP complex freely exchanges its bound nucleotide for free nucleotide from the cytosol. Normally, the concentration of cytosolic GTP is about ten times greater than the concentration of GDP, so under physiological conditions, this exchange event favors formation of DRheb-GTP.
Reaction: GEF:DRheb-GDP complex [plasma membrane] + GTP [cytosol] => GEF:DRheb-GTP complex [plasma membrane] + GDP [cytosol]
Enzyme or catalyst: GEF:DRheb-GDP complex [plasma membrane], guanyl-nucleotide exchange factor activity (active unit: GEF (PDZ-GEF))
Where:
  GEF:DRheb-GTP complex = complex of GEF (PDZ-GEF), GTP, RHEB(1-179)
PMID: 11336674, 10369786
Next: step 5

Step 5. GEF dissociates from DRheb-GTP
The interaction of DRheb with its guanine nucleotide exchange factor (GEF) has not been studied experimentally, but is inferred here by analogy to the very well-studied interaction of Ran GTPase with RCC1 (Azuma et al. 1999; Renault et al. 2001). The GEF:DRheb-GTP complex dissociates reversibly to GEF + DRheb-GTP. The affinity of GTPase for bound nucleotide returns to its high value, so the nucleotide now stays strongly bound.
Reaction: GEF:DRheb-GTP complex [plasma membrane] => GEF (PDZ-GEF) [cytosol] + DRheb-GTP complex [plasma membrane]
PMID: 11336674, 10369786
Next: step 6, step 2

Step 6. DTOR is positively regulated by DRheb-GTP
Insulin signaling stimulates cell growth through the conserved protein kinase DTOR (target of rapamycin). DTOR is positively regulated by DRheb-GTP by a mechanism which has yet to be deciphered although a serine residue is thought to be phosphorylated on DTOR.
Reaction: ATP + TOR (mTor) => ADP + Activated DTOR (mTor)
Takes place in: cytosol
Where:
  Activated DTOR (mTor): with O-phospho-L-serine
PMID: 12766775, 12766776
Next: step 7, step 8

Step 7. Activated DTOR also phosphorylates D4EBP
DeIF4E is an initiation factor for eukaryotic translation. D4EBP forms a complex with DeIF4E, inactivating the latter. Activated DTOR phosphorylates D4EBP on a threonine residue, causing it to dissociate from DeIF4E.
Reaction: ATP + DeIF4E:D4EBP complex => EIF-4E (eIF4E1) + Phosphorylated D4EBP (Thor) + ADP
Takes place in: cytosol
Enzyme or catalyst: Activated DTOR (mTor), protein serine/threonine kinase activity (EC 2.7.11.-)
Where:
  DeIF4E:D4EBP complex = complex of EIF-4E (eIF4E1), THOR
  Phosphorylated D4EBP (Thor): with O-phospho-L-threonine
PMID: 11389445

Step 8. Activated DTOR phosphorylates DS6K
DTOR phosphorylates a threonine residue on DS6K, which is an important effector of cell growth.
Reaction: ATP + S6K => Phosphorylated DS6K + ADP
Takes place in: cytosol
Enzyme or catalyst: Activated DTOR (mTor), protein serine/threonine kinase activity (EC 2.7.11.-)
Where:
  Phosphorylated DS6K: with O-phospho-L-threonine
PMID: 11069885

Step 9. Activated DAkt1 phosphorylates TSC2 which inhibits the TSC1/2 complex
DTSC2 is inactivated by DAkt1-dependent phosphorylation of residues threonine (1518) and serine (924) which is thought to destabilize DTSC2 and disrupt it's interaction with DTSC1.
Reaction: 2 ATP + DTSC1:DTSC2 complex => Phospho-DTSC2 (gig) + TSC1 + 2 ADP
Takes place in: cytosol
Enzyme or catalyst: Activated DAkt1, protein serine/threonine kinase activity (EC 2.7.11.-)
Where:
  Phospho-DTSC2 (gig): with O-phospho-L-serine at 924, O-phospho-L-threonine at 1518
  Activated DAkt1: with O-phospho-L-threonine at 308, O-phospho-L-serine at 473
PMID: 12172554
Follows, from another pathway: Activation of DAkt1 by DPDK1 (in Insulin signaling pathway)

Step 10. DPDK1 phosphorylates and activates DS6K
DPDK1 is thought to directly phosphorylate a Threonine residue in the activation loop of the p70 DS6K catalytic domain.
Reaction: ATP + S6K => Phosphorylated DS6K + ADP
Takes place in: cytosol
Enzyme or catalyst: PK61C (Pdk1), 3-phosphoinositide-dependent protein kinase activity (EC 2.7.11.1)
PMID: 11752451

Participating genes (10): Akt, PDZ-GEF, Pdk1, Rheb, S6k, Thor, Tsc1, eIF4E1, gig, mTor